Automatic matches of the figure's words to Homo sapiens gene names (unchecked): BRAF, ARAF, BRAP

Caption: A). Pathway Switching: BRAF V600E melanoma cells chronically treated with BRAF inhibitors acquire drug resistance via switching between the three isoforms of RAF to activate the MAPK pathway. Establishment of IGFR1 and PDGFR signaling may also allow mutated BRAF to be bypassed. B) Pre-existing Clones: The presence of pre-existing mutations may affect the response of a tumor to BRAF kinase inhibition. NRAS mutated melanoma cells are not inhibited by BRAF inhibitors and may actually show increased growth, allowing the tumor to be repopulated. C) Intratumoral heterogeneity: Melanomas are highly heterogeneous tumors; a small subset of slow growing, JARID1b expressing melanoma cells have been observed with the ability to evade treatment, and may repopulate the heterogeneity of the tumor that existed prior to treatment. Targeted therapy toward the multiple phenotypes within a tumor may be required to adequately eliminate the whole tumor.
Paper: Tumor heterogeneity and strategies to overcome kinase inhibitor resistance in cancer: Lessons from melanoma. Vito W. Rebecca, et al. Expert Opin Investig Drugs. ;20(2):137-140. PMC3078022, F1
Pathway figure: Tumor heterogeneity and strategies to overcome kinase inhibitor resistance in cancer: Lessons from melanoma
